TEK
Organism: Homo sapiens
Protein name: Angiopoietin-1 receptor

Receptors in cell-cell communication lists:
- ANGPT1 (Angiopoietin-1): listed by HPMR (via LIANA); most lists have ligand and receptor the other way round
- ITGA5 (Integrin alpha-5): listed by Cellinker (via LIANA)